# EDIL3
Organism: Homo sapiens
Identifier: O43854
Protein name: EGF-like repeat and discoidin I-like domain-containing protein 3

Regulation collected from pathway and interaction resources:
1. AR (Androgen receptor) regulates transcription of EDIL3 [HTRIdb; PMID 20610535]

Intercellular roles and location: adhesion, cell adhesion, ecm, extracellular, ligand, secreted